A human disease entry

## Genes
- (CHAC) VPS13A (vacuolar protein sorting 13 homolog A)
- (MLS) XK (X-linked Kx blood group antigen, Kell and VPS13A binding protein)
- (HDL2) JPH3 (junctophilin 3)
- (PKAN) PANK2 (pantothenate kinase 2)

## Pathways
- Pantothenate and CoA biosynthesis (hsa00770)

This disease is Core neuroacanthocytosis syndromes.
KEGG disease H00832
Category: Nervous system disease

Neuroacanthocytosis (NA) syndromes are a heterogeneous group of diseases in which nervous system abnormalities coincide with red blood cell acanthocytosis. Core NA syndromes are one of the broad groups of NA disorders characterized by degeneration of the basal ganglia, movement disorders, cognitive impairment, and psychiatric features. NA syndromes are caused by disease-specific genetic mutations. The mechanism by which these mutations cause neurodegeneration is not known.

## Subgroups
- Chorea-acanthocytosis (ChAc)
- McLeod syndrome (MLS)
- Huntington's disease-like 2 (HDL2)
- Pantothenate kinase associated neurodegeneration (PKAN)

## Classification
- Human diseases in ICD-11 classification > 03 Diseases of the blood or blood-forming organs > Anaemias or other erythrocyte disorders > Haemolytic anaemias > Congenital haemolytic anaemia > 3A10  Hereditary haemolytic anaemia
- Human diseases in ICD-11 classification > 08 Diseases of the nervous system > Movement disorders > 8A01  Choreiform disorders

## Comment
- McLeod syndrome is described in [HD:H00655].
- Chorea-acanthocytosis is described in [HD:H01432].
- PKAN is allelic with HARP syndrome.

## Cross-references
- ICD-11: 3A10.Y 8A01.1Y

## References
- Jung HH et al. Neuroacanthocytosis syndromes. Orphanet J Rare Dis 6:68 (2011) doi:10.1186/1750-1172-6-68
- Ichiba M et al. [Neuroacanthocytosis update]. Brain Nerve 60:635-41 (2008) doi:10.11477/mf.1416100292
